# E3040 glucuronide
KEGG compound C11595

Properties:
- Formula: C22H25N3O7S
- Exact mass: 475.1413
- Mol weight: 475.52

Cross-references:
- PubChem: 13760
- ChEBI: 4733
- NIKKAJI: J973.994G
